Automatic matches of the figure's words to Homo sapiens gene names (unchecked): H2AX, ATM, CDK6, CDK4, BAX

Caption: Hallmarks of senescent CD4+CD28− T lymphocytes. In contrast to their non-senescent counterpart, senescent CD4+CD28− T lymphocytes show activation of the DNA damage response (DDR) by ataxia-telangiectasia mutated (ATM) and phosphorylation of H2A histone family member X (γ-H2AX). ATM signaling in these cells leads to phosphorylation of AMP-activated protein kinase (AMPK) and subsequently through a sestrin-mediated signaling pathway to p38 MAPK. Senescent CD4+CD28− T lymphocytes also show increased secretion of pro-inflammatory and cytotoxic mediators attributed to a senescence-associated secretory phenotype (SASP) and upregulated cell cycle inhibitors, such as p16ink4a, that block cell cycle progression from the G1 to the S phase. In addition, they have lysosomal dysfunction, as evidenced by increased senescence-associated-β-galactosidase (SA-βgal) activity, and are highly resistant to apoptosis by upregulating anti-apoptotic proteins such as Bcl-2 and cellular Flice-inhibitory protein (c-Flip).
Paper: Senescent CD4+CD28− T Lymphocytes as a Potential Driver of Th17/Treg Imbalance and Alveolar Bone Resorption during Periodontitis. Luis González-Osuna, et al. Int J Mol Sci. 2022 Mar;23(5):2543. PMC8910032, F3
Pathway figure: Senescent CD4+CD28− T Lymphocytes as a Potential Driver of Th17/Treg Imbalance and Alveolar Bone Resorption during Periodontitis
